Ubiquinone biosynthesis in Salmonella enteritidis PT4 (strain P125109)

Class: Cofactor biosynthesis

Member: 4-hydroxybenzoate octaprenyltransferase, gene ubiA (SEN4003), UniProt B5QZ59, EC 2.5.1.39
  all-trans-octaprenyl diphosphate + 4-hydroxybenzoate = 4-hydroxy-3-(all-trans-octaprenyl)benzoate + diphosphate [RHEA:27782]
  Cofactors: Mg(2+)
  Location: Cell inner membrane; Multi-pass membrane protein
  Evidence for the pathway: by sequence model
Member: Chorismate pyruvate-lyase, gene ubiC (SEN4002), UniProt B5QZ58, EC 4.1.3.40
  chorismate = 4-hydroxybenzoate + pyruvate [RHEA:16505]
  Location: Cytoplasm
  Function: Removes the pyruvyl group from chorismate, with concomitant aromatization of the ring, to provide 4-hydroxybenzoate (4HB) for the ubiquinone pathway.
  Evidence for the pathway: by sequence model
Member: Ubiquinone/menaquinone biosynthesis C-methyltransferase UbiE, gene ubiE (SEN3765), UniProt B5QW73, EC 2.1.1.163, 2.1.1.201
  a 2-demethylmenaquinol + S-adenosyl-L-methionine = a menaquinol + S-adenosyl-L-homocysteine + H(+) [RHEA:42640]
  a 2-methoxy-6-(all-trans-polyprenyl)benzene-1,4-diol + S-adenosyl-L-methionine = a 5-methoxy-2-methyl-3-(all-trans-polyprenyl)benzene-1,4-diol + S-adenosyl-L-homocysteine + H(+) [RHEA:28286]
  Function: Methyltransferase required for the conversion of demethylmenaquinol (DMKH2) to menaquinol (MKH2) and the conversion of 2-polyprenyl-6-methoxy-1,4-benzoquinol (DDMQH2) to 2-polyprenyl-3-methyl-6-methoxy-1,4-benzoquinol (DMQH2).
  Evidence for the pathway: by sequence model
Member: Ubiquinone biosynthesis O-methyltransferase, gene ubiG (SEN2258), UniProt B5R249, EC 2.1.1.222, 2.1.1.64
  a 3-demethylubiquinol + S-adenosyl-L-methionine = a ubiquinol + S-adenosyl-L-homocysteine + H(+) [RHEA:44380]
  a 3-(all-trans-polyprenyl)benzene-1,2-diol + S-adenosyl-L-methionine = a 2-methoxy-6-(all-trans-polyprenyl)phenol + S-adenosyl-L-homocysteine + H(+) [RHEA:31411]
  Function: O-methyltransferase that catalyzes the 2 O-methylation steps in the ubiquinone biosynthetic pathway.
  Evidence for the pathway: by sequence model
Regulator: Probable protein kinase UbiB, gene ubiB (SEN3767), UniProt B5QW75, EC 2.7.-.-
  Location: Cell inner membrane; Multi-pass membrane protein
  Function: Is probably a protein kinase regulator of UbiI activity which is involved in aerobic coenzyme Q (ubiquinone) biosynthesis.
